# MYL6
Organism: Homo sapiens

Complexes listed under this subunit:
1. unconventional myosin complex: MYO9A, MYO1C, MYO1F, MYL6B, MYL6, MYO18B, MYO6 [Compleat; PMID 8022818, 9259267, 12547197, 9119401, 2304459]
2. HT_DM_Cluster15: NUDT19, FIBP, ALPL, ALPP, SCG5, MYL1, TPM3, TPM2, MYL3, TPM1, ALPI, ALPG, UROS, MYL4, MYL6B, MYH9, MYH10, MYH11, CTSO, MYL6, TPM4, SARNP, EOGT, MYH14, GALM, CTSZ [Compleat; PMID 22036573]
3. HT_SC_Cluster64: MYH7B, MYL12B, MYL1, MYL3, MYL2, MYH3, MYL4, MYH1, MYH7, MYH6, MYH8, MYL6B, MYL12A, MYL9, MYH9, MYH10, MYH11, MYL6, MYL7, MYH14, EFCAB13, MYO18A, MYL11, MYO5C, MYH2, MYH13, MYO5B, MYO6, MYH15, MYO5A, MYH4 [Compleat]
4. myosin complex: MYO1G, MYO1B, MYO1D, MYL1, MYL3, MYL2, MYL4, MYH7, MYH6, MYL6B, MYL12A, MYH9, MYH10, MYH11, MYL6, MYL7, MYL5, CGNL1, MYO1E, MYO7A, MYO9B, FILIP1L, MYO7B, MYH14, MYO3A, MYO3B, MYO18A, MYL11, DYNLL2, MYO19, BMF, MYO10, MYO5C, CGN, MYO1A, MYO15A, MYH2, MYO5B, MYO5A, MYO16 [Compleat; PMID 1429676, 12933792, 11940582, 11102452, 11546872, 2304459, 7499478]